Curated chemical-gene interactions, Comparative Toxicogenomics Database
Organism: Rattus norvegicus

The compound results in increased activity of protein:
- Ahr (PMID 15670584)

The compound results in increased expression of mRNA:
- Cyp1a1 (PMID 15670584)

Interactions in context:
- the compound results in increased expression of and results in decreased activity of CYP1A1 protein (PMID 15670584)

Compound: isopimpinellin (MeSH C015304)
